Cofilin activation in pancreatic acinar cells plays a pivotal convergent role for mediating CCK-stimulated enzyme secretion and growth
Cofilin activation in pancreatic acinar cells plays a pivotal convergent role for mediating CCK-stimulated enzyme secretion and growth. Irene Ramos-Alvarez, et al. Front Physiol. 2023;14:1147572. PMC10149936, F14

Schematic diagram of signaling cascade for activation of cofilin in pancreatic acinar cells. In rat pancreatic acinar cells, maximal activation of cofilin by cholecystokinin (CCK)-8 requires activation of PKC, which mediates both Src family of kinase (SFK) and protein kinase D (PKD) activation resulting in PAK4 activation; requires activation of ROCK, which is mediated by Rho; requires activation of JNK, mediated by activation of this MAPK pathway; and requires activation of serine protein phosphatases (PP2A), which are a substrate of PKC. Cofilin activation is important for CCK-stimulated enzyme secretion as well as ERK1/2 activation which has been shown to mediate growth. Squares represent signaling pathways shown to be involved in cofilin activation in this study.

Text mining of the figure suggests these Homo sapiens genes: PAK4, SRC, RHO, RAC1
